RHEA:33799: L-histidinol + NAD(+) = L-histidinal + NADH + H(+)

Left side:
- L-histidinol [L-histidinol(1+)]: CHEBI:57699; formula C6H12N3O, charge 1; SMILES [NH3+][C@H](CO)Cc1c[nH]cn1
- NAD(+) [NAD(1−)]: CHEBI:57540; formula C21H26N7O14P2, charge -1; SMILES NC(=O)c1ccc[n+]([C@@H]2O[C@H](COP(=O)([O-])OP(=O)([O-])OC[C@H]3O[C@@H](n4cnc5c(N)ncnc54)[C@H](O)[C@@H]3O)[C@@H](O)[C@H]2O)c1
Right side:
- L-histidinal [L-histidinal(1+)]: CHEBI:64802; formula C6H10N3O, charge 1; SMILES [NH3+][C@H](C=O)Cc1c[nH]cn1
- NADH [NADH(2−)]: CHEBI:57945; formula C21H27N7O14P2, charge -2; SMILES NC(=O)C1=CN([C@@H]2O[C@H](COP(=O)([O-])OP(=O)([O-])OC[C@H]3O[C@@H](n4cnc5c(N)ncnc54)[C@H](O)[C@@H]3O)[C@@H](O)[C@H]2O)C=CC1
- H(+) [hydron]: CHEBI:15378; formula H, charge 1; SMILES [H+]
Reaction SMILES (left to right): [NH3+][C@H](CO)CC1=CNC=N1.NC(=O)C1=CC=C[N+]([C@@H]2O[C@H](COP(=O)([O-])OP(=O)([O-])OC[C@H]3O[C@@H](N4C=NC5=C4N=CN=C5N)[C@H](O)[C@@H]3O)[C@@H](O)[C@H]2O)=C1>>[H]C(=O)[C@@H]([NH3+])CC1=CNC=N1.NC(=O)C1=CN([C@@H]2O[C@H](COP(=O)([O-])OP(=O)([O-])OC[C@H]3O[C@@H](N4C=NC5=C4N=CN=C5N)[C@H](O)[C@@H]3O)[C@@H](O)[C@H]2O)C=CC1.[H+]
Status: approved, chemically balanced.
Cross-references: EcoCyc HISTOLDEHYD-RXN; MetaCyc HISTOLDEHYD-RXN; KEGG R03012
Comment: RHEA:33799 part of RHEA:20641

Literature: PMID:11842181
